MNXR107303: (R)-mevalonate:NAD+ oxidoreductase (CoA-acetylating)

Reaction: 2 NADH (MNXM10) + (3S)-3-hydroxy-3-methylglutaryl-CoA (MNXM1104235) + 2 H(+) (MNXM1) = (R)-mevalonate (MNXM1105057) + CoA (MNXM727276) + 2 NAD(+) (MNXM8)
Mass and charge balanced.
Compounds:
- NADH (MNXM10; chebi:57945), C21H27N7O14P2, charge -2, SMILES NC(=O)C1=CN([C@@H]2O[C@H](COP(=O)([O-])OP(=O)([O-])OC[C@H]3O[C@@H](N4C=NC5=C4N=CN=C5N)[C@H](O)[C@@H]3O)[C@@H](O)[C@H]2O)C=CC1
- (3S)-3-hydroxy-3-methylglutaryl-CoA (MNXM1104235; chebi:43074), C27H39N7O20P3S, charge -5, SMILES CC(C)(COP(=O)([O-])OP(=O)([O-])OC[C@H]1O[C@@H](N2C=NC3=C2N=CN=C3N)[C@H](O)[C@@H]1OP(=O)([O-])[O-])[C@@H](O)C(=O)NCCC(=O)NCCSC(=O)C[C@@](C)(O)CC(=O)[O-]
- H(+) (MNXM1; mnx:PROTON), H, charge 1, SMILES [H+]
- (R)-mevalonate (MNXM1105057; chebi:36464), C6H11O4, charge -1, SMILES C[C@@](O)(CCO)CC(=O)[O-]
- CoA (MNXM727276; chebi:57287), C21H32N7O16P3S, charge -4, SMILES CC(C)(COP(=O)([O-])OP(=O)([O-])OC[C@H]1O[C@@H](N2C=NC3=C2N=CN=C3N)[C@H](O)[C@@H]1OP(=O)([O-])[O-])[C@@H](O)C(=O)NCCC(=O)NCCS
- NAD(+) (MNXM8; chebi:57540), C21H26N7O14P2, charge -1, SMILES NC(=O)C1=CC=C[N+]([C@@H]2O[C@H](COP(=O)([O-])OP(=O)([O-])OC[C@H]3O[C@@H](N4C=NC5=C4N=CN=C5N)[C@H](O)[C@@H]3O)[C@@H](O)[C@H]2O)=C1
EC numbers: 1.1.1.34 (hydroxymethylglutaryl-CoA reductase (NADPH)); 1.1.1.88 (hydroxymethylglutaryl-CoA reductase)

The same reaction in each source database:
- KEGG R02081 ((R)-mevalonate:NAD+ oxidoreductase (CoA-acetylating)): (R)-Mevalonate + CoA + 2 NAD+ <=> (S)-3-Hydroxy-3-methylglutaryl-CoA + 2 NADH + 2 H+
- MetaCyc HYDROXYMETHYLGLUTARYL-COA-REDUCTASE-RXN: (R)-mevalonate + 2 NAD+ + coenzyme A <=> (S)-3-hydroxy-3-methylglutaryl-CoA + 2 NADH + 2 H+
- Rhea 14833: (R)-mevalonate + 2 NAD(+) + CoA = (3S)-3-hydroxy-3-methylglutaryl-CoA + 2 NADH + 2 H(+)
- SABIO-RK 6923: 2 NAD+ + Coenzyme A + Mevalonate = 2 NADH + 2 H+ + 3-Hydroxy-3-methylglutaryl-CoA
- ModelSEED rxn01500 ((R)-Mevalonate:NAD+ oxidoreductase (CoA-acetylating); (R)-mevalonate:NAD+ oxidoreductase (CoA-acylating); 3-hydroxy-3-methylglutaryl coenzyme A reductase; 3-hydroxy-3-methylglutaryl-coenzyme A reductase; HMG-CoA reductase; Hydroxymethylglutaryl-CoA reductase; R02081; beta-hydroxy-beta-methylglutaryl CoA-reductase; beta-hydroxy-beta-methylglutaryl coenzyme A reductase; hydroxymethylglutaryl coenzyme A reductase; hydroxymethylglutaryl-CoA reductase): 2 NAD + CoA + Mevalonic acid = 2 NADH + 2 H+ + HMG-CoA
- ModelSEED rxn27938 (Hydroxymethylglutaryl-CoA reductase; (R)-Mevalonate:NAD+ oxidoreductase (CoA-acetylating); (R)-mevalonate:NAD+ oxidoreductase (CoA-acylating); 3-hydroxy-3-methylglutaryl coenzyme A reductase; 3-hydroxy-3-methylglutaryl-coenzyme A reductase; HMG-CoA reductase; beta-hydroxy-beta-methylglutaryl CoA-reductase; beta-hydroxy-beta-methylglutaryl coenzyme A reductase; hydroxymethylglutaryl coenzyme A reductase; hydroxymethylglutaryl-CoA reductase; rxn395_r): 2 NAD + CoA + Mevalonic acid = 2 NADH + 2 H+ + HMG-CoA
- ModelSEED rxn37685 (hydroxymethylglutaryl-CoA reductase; (R)-Mevalonate:NAD+ oxidoreductase (CoA-acetylating); (R)-mevalonate:NAD+ oxidoreductase (CoA-acylating); 3-hydroxy-3-methylglutaryl coenzyme A reductase; 3-hydroxy-3-methylglutaryl-coenzyme A reductase; HMG-CoA reductase; HYDROXYMETHYLGLUTARYL-COA-REDUCTASE-RXN.v; Hydroxymethylglutaryl-CoA reductase; beta-hydroxy-beta-methylglutaryl CoA-reductase; beta-hydroxy-beta-methylglutaryl coenzyme A reductase; hydroxymethylglutaryl coenzyme A reductase): 2 NAD + CoA + Mevalonic acid = 2 NADH + 2 H+ + HMG-CoA
- VMH HMGCOARxi: 2 h + 2 Nicotinamide adenine dinucleotide - reduced + Hydroxymethylglutaryl-CoA => 2 Nicotinamide adenine dinucleotide + Coenzyme A + (R)-mevalonate
